Reaction: H2O + O2 + Spermidine <-> H2O2 + 4-Aminobutanal + 1,3-Diaminopropane (SABIO-RK)

Hordeum vulgare: polyamine oxidase (propane-1,3-diamine-forming) (EC 1.5.3.14), bpao2 (Q93WC0). Source: A barley polyamine oxidase isoform with distinct structural features and subcellular localization (PMID 11432750).
  - Spermidine + O2 + H2O => 1,3-Diaminopropane + 4-Aminobutanal + H2O2; tissue shoot; rate law Michaelis-Menten; pH 8, 30 °C; Km(Spermidine) 0.00056 ± 4.48e-05 M, Vmax 0.00015 ± 1.2e-05 mol s^-1 g^-1
Zea mays: polyamine oxidase (propane-1,3-diamine-forming) (EC 1.5.3.14), MPAO1 (O64411), Q9FXZ9. Source: A barley polyamine oxidase isoform with distinct structural features and subcellular localization (PMID 11432750).
  - O2 + Spermidine + H2O => 4-Aminobutanal + 1,3-Diaminopropane + H2O2; tissue shoot; rate law Michaelis-Menten; pH 8, 30 °C; Vmax 0.001533 ± 0.0001227 mol s^-1 g^-1, Km(Spermidine) 8e-06 ± 6.4e-07 M
Zea mays: polyamine oxidase (propane-1,3-diamine-forming) (EC 1.5.3.14), Q9FXZ9, MPAO1 (O64411). Source: A barley polyamine oxidase isoform with distinct structural features and subcellular localization (PMID 11432750).
  - Spermidine + H2O + O2 => 4-Aminobutanal + H2O2 + 1,3-Diaminopropane; tissue shoot; rate law Michaelis-Menten; pH 6.5, 30 °C; Vmax 0.002 ± 0.00016 mol s^-1 g^-1, Km(Spermidine) 1e-05 ± 8e-06 M